Regulon: LexA regulon
Species: Shewanella sp MR-4
Database: RegPrecise 3
Biological process: SOS response
Effector: DNA damage
Regulator family: LexA
Regulator locus tag: Shewmr4_3789
Regulog: LexA - Shewanellaceae
Regulator type: Transcription factor
Regulation mode: repressor
Size: 14 genes in 9 operons
Method: comparative genomics reconstruction; positions are relative to the first gene's start codon

Regulated operons:
Operon recN
  Sites: TACTGTATATAAATTCAGTA at -72 (score 5.9); TACTGTTTATCAATACAGTG at -50 (score 5.6)
  recN (Shewmr4_1104): DNA repair protein RecN
Operon lexA-sulA
  Sites: TACTGTATATACTAACAGTA at -45 (score 5.9); AACTGTATAGAAAAACAGGA at -26 (score 5)
  lexA (Shewmr4_3789): SOS-response repressor and protease LexA (EC 3.4.21.88)
  sulA (Shewmr4_3790): Cell division inhibitor sulA
Operon recA-recX
  Site: TACTGTATGATTGTACAGTA at -128 (score 5.6)
  recA (Shewmr4_1125): Recombinase A
  recX (Shewmr4_1126): Regulatory protein RecX
Operon dinG-SO1818-SO1817
  Site: CACTGTTATTATGTACAGCA at -43 (score 5.4)
  dinG (Shewmr4_2470): ATP-dependent helicase DinG/Rad3
  SO1818 (Shewmr4_2471): protein of unknown function DUF81
  SO1817 (Shewmr4_2472): Primosomal replication protein N prime-like protein
Operon yebG-yebR
  Site: TACTGTATATAAAAACAGTG at -31 (score 6)
  yebG (Shewmr4_1670): SOS regulon DNA damage-inducible protein
  yebR (Shewmr4_1671): COG1956, GAF domain-containing protein
Operon topB
  Site: CACTGTAATTATATCCAGTA at -32 (score 5.6)
  topB (Shewmr4_1433): DNA topoisomerase III (EC 5.99.1.2)
Operon dinB
  Site: TACTGTTTTTATATACAGTA at -44 (score 6.1)
  dinB (Shewmr4_0947): DNA polymerase IV (EC 2.7.7.7)
Operon recG
  Site: ATATGTATAAATTCACAGTG at -21 (score 4.3)
  recG (Shewmr4_0354): ATP-dependent DNA helicase RecG (EC 3.6.1.-)
Operon umuD
  Site: TACTGTACTTATATACAGTA at 14 (score 6)
  umuD (Shewmr4_1782): DNA polymerase V, subunit UmuD
